# yjfKLMC

Organism: Escherichia coli K-12 MG1655
Source: RegulonDB 14.5
Location: 4411302-4414191, forward strand
Promoter sequences: the transcription start is the capital letter

Genes in order:
1. yjfK (b4183): DUF2491 domain-containing protein YjfK
2. yjfL (b4184): DUF350 domain-containing inner membrane protein YjfL
3. yjfM (b4185): DUF1190 domain-containing protein YjfM
4. yjfC (b4186): peptide—spermidine ligase YjfC

Transcription units:
- yjfK, yjfL, yjfM, yjfC, from promoter yjfKp. Weak evidence.
